Relations of Homo sapiens FYTTD1 in PhosphoSitePlus, through Pathway Commons

FYTTD1 has its phosphorylation controlled by CHEK1 [PMID 21851590].